One subsystem of Published model iRS1563, a genome-scale metabolic model of Zea mays: 1 reaction and 1 gene.
The model file names no subsystems; reactions are grouped by the subsystem or pathway that their identifiers have in BiGG, VMH, KEGG or MetaCyc, so a group may be only a fragment of its pathway.

1. S-(hydroxymethyl)glutathione:NADP+ oxidoreductase
   NADP+ + S-(Hydroxymethyl)glutathione → NADPH + H+ + S-Formylglutathione  (cytoplasm)
   Genes: LOC100280714

Subsystem: formaldehyde oxidation II (glutathione-dependent)